Pathway: L-phenylalanine biosynthesis
Organism: Komagataeibacter europaeus (Gluconacetobacter europaeus)

Class: Amino-acid biosynthesis

Sub-pathway: phenylpyruvate from prephenate
Step 1 of 1: Bifunctional N-acyl-homoserine lactone acylase/prephenate dehydratase, gene gqqA, UniProt A0A0M0ELU2, EC 3.5.1.97, 4.2.1.51
  an N-acyl-L-homoserine lactone + H2O = L-homoserine lactone + a carboxylate [RHEA:18937] PMID:34112823
  prephenate + H(+) = 3-phenylpyruvate + CO2 + H2O [RHEA:21648] PMID:34112823
  Function: Multifunctional enzyme that acts on N-acyl-homoserine lactones (AHLs), beta-lactam antibiotics and shows prephenate dehydratase activity (PubMed:34112823). Acts as an acylase on AHL and hydrolyzes the amide bond of the acyl side-chain of AHL molecules, releasing homoserine lactone (HSL) and the fatty acid (PubMed:34112823). Can use different 3-oxo-acyl homoserine lactones, such as 3-oxo-decanoyl homoserine lactone, which is the preferred substrate, 3-oxo-octanoyl homoserine lactone, 3-oxo-hexanoyl homoserine lactone and 3-oxo-dodecanoyl homoserine lactone (PubMed:34112823). It can also degrade various beta-lactam antibiotics, including penicillin G, amoxicillin and ampicillin, but not cefotaxime (PubMed:34112823). In addition, it can complement a phenylalanine auxotrophic E.coli mutant, which carries a kanamycin gene inserted into pheA, suggesting that GqqA can also function as a prephenate dehydratase (PubMed:34112823). Involved in bacterial quorum quenching (QQ) and cellulose biofilm formation (PubMed:27221658).
  Evidence for the pathway: curator inference
